Luan2010 - Blood Coagulation Model (extension of Luan2007) (BioModels MODEL1806250001)

Mathematical model of blood coagulation. Extension of Luan2007. New reactions, e.g., the activation of platelet by thrombin through PARs, the release of ADP and TXA2 from activated platelets, platelet activation by ADP and TXA2, the intrinsic pathway reactions, were added to the model.
Publication: Ensembles of uncertain mathematical models can identify network response to therapeutic interventions. | Luan D, Szlam F, Tanaka KA, Barie PS, Varner JD | Molecular bioSystems , 11/ 2010 , Volume 6 , Issue 11 , pages: 2272-2286 , PubMed ID: 20844798 | School of Chemical and Biomolecular Engineering, Cornell University, 244 Olin Hall, Ithaca NY 14853, USA. | The role of mechanistic modeling and systems biology in molecular medicine remains unclear. In this study, we explored whether uncertain models could be used to understand how a network responds to a therapeutic intervention. As a proof of concept, we modeled and analyzed the response of the human coagulation cascade to recombinant factor VIIa (rFVIIa) and prothrombin (fII) addition in normal and hemophilic plasma. An ensemble of parametrically uncertain human coagulation models was developed (N = 437). Each model described the time evolution of 193 proteins and protein complexes interconnected by 301 interactions under quiescent flow. The 467 unknown model parameters were estimated, using multiobjective optimization, from published in vitro coagulation studies. The model ensemble was validated using published in vitro thrombin measurements and thrombin measurements taken from coronary artery disease patients. Sensitivity analysis was then used to rank-order the importance of model parameters as a function of experimental or physiological conditions. A novel strategy for the systematic comparison of ranks identified a family of fX/FXa and fII/FIIa interactions that became more sensitive with decreasing fVIII/fIX. The fragility of these interactions was preserved following the addition of exogenous rFVIIa and fII. This suggested that exogenous rFVIIa did not alter the qualitative operation of the cascade. Rather, exogenous rFVIIa and fII took advantage of existing fluid and interfacial fX/FXa and fII/FIIa sensitivity to restore normal coagulation in low fVIII/fIX conditions. The proposed rFVIIa mechanism of action was consistent with experimental literature not used in model training. Thus, we demonstrated that an ensemble of uncertain models could unravel key facets of the mechanism of action of a focused intervention. Whereas the current study was limited to coagulation, perhaps the general strategy used could be extended to other molecular networks relevant to human health.

Format: SBML (L2V4)

Annotations: isDescribedBy (1 statement); PubMed 20844798; isVersionOf (1 statement); Gene Ontology blood coagulation